Source: MetaCyc pathway diagram

Processes:
1. O2 + NADPH + H+ + (-)-9β-pimara-7,15-diene => (-)-9β-pimara-7,15-dien-19-ol + H2O + NADP+
2. H+ + O2 + (-)-9β-pimara-7,15-dien-19-ol + NADPH => (-)-9β-pimara-7,15-dien-19-al + 2 H2O + NADP+
3. O2 + (-)-9β-pimara-7,15-dien-19-al + NADPH => (-)-9β-pimara-7,15-dien-19-oate + NADP+ + H2O
4. (-)-9β-pimara-7,15-dien-19-oate => 3β-hydroxy-9β-pimara-7,15-diene-19,6β-olide
5. NADPH + H+ + (-)-9β-pimara-7,15-diene + O2 => NADP+ + 6β-hydroxy-syn-pimaradiene + H2O
   catalysed by: cytochrome P450 dependent ent-sandaracopimardiene 7β-hydroxylase (needs or is activated by (-)-methyl jasmonate)
6. 6β-hydroxy-syn-pimaradiene => 3β-hydroxy-9β-pimara-7,15-diene-19,6β-olide
7. NAD(P)+ + 3β-hydroxy-9β-pimara-7,15-diene-19,6β-olide => NAD(P)H + momilactone A + H+
   catalysed by: momilactone A synthase

The pathway described above is: momilactone A biosynthesis

Identifier: PWY-7477
